Pathway: UDP-N-acetyl-alpha-D-glucosamine biosynthesis
Organism: Neisseria meningitidis serogroup C (strain 053442)

Class: Nucleotide-sugar biosynthesis

Sub-pathway: N-acetyl-alpha-D-glucosamine 1-phosphate from alpha-D-glucosamine 6-phosphate (route II)
Step 2 of 2: Bifunctional protein GlmU, gene glmU (NMCC_0039), UniProt A9LZT7, EC 2.7.7.23, 2.3.1.157
  alpha-D-glucosamine 1-phosphate + acetyl-CoA = N-acetyl-alpha-D-glucosamine 1-phosphate + CoA + H(+) [RHEA:13725]
  N-acetyl-alpha-D-glucosamine 1-phosphate + UTP + H(+) = UDP-N-acetyl-alpha-D-glucosamine + diphosphate [RHEA:13509]
  Cofactors: Mg(2+)
  Location: Cytoplasm
  Function: Catalyzes the last two sequential reactions in the de novo biosynthetic pathway for UDP-N-acetylglucosamine (UDP-GlcNAc). The C-terminal domain catalyzes the transfer of acetyl group from acetyl coenzyme A to glucosamine-1-phosphate (GlcN-1-P) to produce N-acetylglucosamine-1-phosphate (GlcNAc-1-P), which is converted into UDP-GlcNAc by the transfer of uridine 5-monophosphate (from uridine 5-triphosphate), a reaction catalyzed by the N-terminal domain.
  Evidence for the pathway: by sequence model

Sub-pathway: UDP-N-acetyl-alpha-D-glucosamine from N-acetyl-alpha-D-glucosamine 1-phosphate
Step 1 of 1: Bifunctional protein GlmU, gene glmU (NMCC_0039), UniProt A9LZT7, EC 2.7.7.23, 2.3.1.157
  alpha-D-glucosamine 1-phosphate + acetyl-CoA = N-acetyl-alpha-D-glucosamine 1-phosphate + CoA + H(+) [RHEA:13725]
  N-acetyl-alpha-D-glucosamine 1-phosphate + UTP + H(+) = UDP-N-acetyl-alpha-D-glucosamine + diphosphate [RHEA:13509]
  Cofactors: Mg(2+)
  Location: Cytoplasm
  Evidence for the pathway: by sequence model
